Mapk red3 19 06 2013 (SBML model, repository sybila/biodivine-boolean-models)

Model Generated by GINsim on 19 June 2013 18:54:23 CEST, by removing the following nodes: PKC, FOXO3, ATF2, FRS2, AP1, EGFR, p53, p14, DUSP1, FOS, MTK1, ATM, SOS, RSK, FGFR3, MYC, CREB, RAF, JUN, ELK1, MAP3K1_3, GAB1, SMAD, PTEN, TAOK, p70, PDK1, AKT, MAX, p21, TAK1, MSK, SPRY, BCL2, PPP2CA, MEK1_2, TGFBR
Logical model representing MAPK cascades activation following EGFR, FGFR3, TGFBR and DNA damage stimuli. Proliferation, Apoptosis and Growth arrest outputs (in blue) provide a readout of the contributions of the three main MAPK pathways (ERK, p38, JNK) to cell fate decision. Input signals are emphasised in pink, whereas the reference MAPK are emphasised in lila.


Species
- EGFR_stimulus: levels 0-1; fixed
- FGFR3_stimulus: levels 0-1; fixed
- TGFBR_stimulus: levels 0-1; fixed
- DNA_damage: levels 0-1; fixed
- Apoptosis: levels 0-1
- Growth_Arrest: levels 0-1
- Proliferation: levels 0-1
- ERK: levels 0-1
- p38: levels 0-1
- JNK: levels 0-1
- GRB2: levels 0-1
- PLCG: levels 0-1
- GADD45: levels 0-1
- PI3K: levels 0-1
- RAS: levels 0-1
- MDM2: levels 0-1

Logical rules
- Apoptosis: level 1 if DNA_damage = 0 and ERK = 0 and p38 = 1 and JNK = 1 and MDM2 = 0 or DNA_damage = 1 and ERK = 0 and p38 = 0 and JNK = 1 and MDM2 = 0 or DNA_damage = 1 and ERK = 0 and p38 = 1 and JNK = 1; otherwise 0
   inputs: DNA_damage (activates), ERK (inhibits), p38 (activates), JNK (activates), MDM2 (inhibits)
- Growth_Arrest: level 1 if DNA_damage = 0 and p38 = 1 and MDM2 = 0 or DNA_damage = 1 and p38 = 0 and MDM2 = 0 or DNA_damage = 1 and p38 = 1; otherwise 0
   inputs: DNA_damage (activates), p38 (activates), MDM2 (inhibits)
- Proliferation: level 1 if DNA_damage = 0 and ERK = 1 and p38 = 0 and PI3K = 1 or DNA_damage = 0 and ERK = 1 and p38 = 1 and PI3K = 1 and MDM2 = 1 or DNA_damage = 1 and ERK = 1 and p38 = 0 and PI3K = 1 and MDM2 = 1; otherwise 0
   inputs: DNA_damage (inhibits), ERK (activates), p38 (inhibits), PI3K (activates), MDM2 (activates)
- ERK: level 1 if DNA_damage = 0 and ERK = 0 and p38 = 0 and JNK = 0 and PLCG = 0 and RAS = 1 or DNA_damage = 0 and ERK = 0 and p38 = 0 and JNK = 0 and PLCG = 1 and PI3K = 0 or DNA_damage = 0 and ERK = 0 and p38 = 0 and JNK = 0 and PLCG = 1 and PI3K = 1 and RAS = 1 or DNA_damage = 0 and ERK = 1 and p38 = 0 and JNK = 0 and RAS = 1 or DNA_damage = 1 and ERK = 0 and p38 = 0 and JNK = 0 and PLCG = 0 and RAS = 1 or DNA_damage = 1 and ERK = 0 and p38 = 0 and JNK = 0 and PLCG = 1 and PI3K = 0 or DNA_damage = 1 and ERK = 0 and p38 = 0 and JNK = 0 and PLCG = 1 and PI3K = 1 and RAS = 0 and MDM2 = 0 or DNA_damage = 1 and ERK = 0 and p38 = 0 and JNK = 0 and PLCG = 1 and PI3K = 1 and RAS = 1 or DNA_damage = 1 and ERK = 1 and p38 = 0 and JNK = 0 and RAS = 1; otherwise 0
   inputs: DNA_damage (activates), ERK (inhibits), p38 (inhibits), JNK (inhibits), PLCG (activates), PI3K (inhibits), RAS (activates), MDM2 (inhibits)
- p38: level 1 if TGFBR_stimulus = 0 and DNA_damage = 0 and ERK = 0 and p38 = 0 and GADD45 = 0 and RAS = 1 or TGFBR_stimulus = 0 and DNA_damage = 0 and ERK = 0 and p38 = 0 and GADD45 = 1 or TGFBR_stimulus = 0 and DNA_damage = 0 and ERK = 0 and p38 = 1 and GADD45 = 1 and RAS = 1 or TGFBR_stimulus = 0 and DNA_damage = 0 and ERK = 1 and GADD45 = 1 and RAS = 1 or TGFBR_stimulus = 0 and DNA_damage = 1 and ERK = 0 and p38 = 0 or TGFBR_stimulus = 0 and DNA_damage = 1 and ERK = 0 and p38 = 1 and GADD45 = 0 and RAS = 1 or TGFBR_stimulus = 0 and DNA_damage = 1 and ERK = 0 and p38 = 1 and GADD45 = 1 or TGFBR_stimulus = 0 and DNA_damage = 1 and ERK = 1 and GADD45 = 0 and RAS = 1 or TGFBR_stimulus = 0 and DNA_damage = 1 and ERK = 1 and GADD45 = 1 or TGFBR_stimulus = 1 and DNA_damage = 0 and ERK = 0 and p38 = 0 or TGFBR_stimulus = 1 and DNA_damage = 0 and ERK = 0 and p38 = 1 and GADD45 = 0 and RAS = 1 or TGFBR_stimulus = 1 and DNA_damage = 0 and ERK = 0 and p38 = 1 and GADD45 = 1 or TGFBR_stimulus = 1 and DNA_damage = 0 and ERK = 1 and GADD45 = 0 and RAS = 1 or TGFBR_stimulus = 1 and DNA_damage = 0 and ERK = 1 and GADD45 = 1 or TGFBR_stimulus = 1 and DNA_damage = 1; otherwise 0
   inputs: TGFBR_stimulus (activates), DNA_damage (activates), ERK (inhibits), p38 (inhibits), GADD45 (activates), RAS (activates)
- JNK: level 1 if TGFBR_stimulus = 0 and DNA_damage = 0 and ERK = 0 and p38 = 0 and GADD45 = 0 and RAS = 1 or TGFBR_stimulus = 0 and DNA_damage = 0 and ERK = 0 and p38 = 0 and GADD45 = 1 or TGFBR_stimulus = 0 and DNA_damage = 0 and ERK = 0 and p38 = 1 and GADD45 = 1 and RAS = 1 or TGFBR_stimulus = 0 and DNA_damage = 0 and ERK = 1 and GADD45 = 1 and RAS = 1 or TGFBR_stimulus = 0 and DNA_damage = 1 and ERK = 0 and p38 = 0 or TGFBR_stimulus = 0 and DNA_damage = 1 and ERK = 0 and p38 = 1 and GADD45 = 0 and RAS = 1 or TGFBR_stimulus = 0 and DNA_damage = 1 and ERK = 0 and p38 = 1 and GADD45 = 1 or TGFBR_stimulus = 0 and DNA_damage = 1 and ERK = 1 and GADD45 = 0 and RAS = 1 or TGFBR_stimulus = 0 and DNA_damage = 1 and ERK = 1 and GADD45 = 1 or TGFBR_stimulus = 1 and DNA_damage = 0 and ERK = 0 and p38 = 0 or TGFBR_stimulus = 1 and DNA_damage = 0 and ERK = 0 and p38 = 1 and GADD45 = 0 and RAS = 1 or TGFBR_stimulus = 1 and DNA_damage = 0 and ERK = 0 and p38 = 1 and GADD45 = 1 or TGFBR_stimulus = 1 and DNA_damage = 0 and ERK = 1 and GADD45 = 0 and RAS = 1 or TGFBR_stimulus = 1 and DNA_damage = 0 and ERK = 1 and GADD45 = 1 or TGFBR_stimulus = 1 and DNA_damage = 1; otherwise 0
   inputs: TGFBR_stimulus (activates), DNA_damage (activates), ERK (inhibits), p38 (inhibits), GADD45 (activates), RAS (activates)
- GRB2: level 1 if EGFR_stimulus = 0 and FGFR3_stimulus = 0 and TGFBR_stimulus = 0 and ERK = 1 and GRB2 = 0 and PLCG = 0 or EGFR_stimulus = 0 and FGFR3_stimulus = 0 and TGFBR_stimulus = 1 or EGFR_stimulus = 0 and FGFR3_stimulus = 1 and TGFBR_stimulus = 0 and GRB2 = 0 and PLCG = 0 or EGFR_stimulus = 0 and FGFR3_stimulus = 1 and TGFBR_stimulus = 1 or EGFR_stimulus = 1 and TGFBR_stimulus = 0 and GRB2 = 0 and PLCG = 0 or EGFR_stimulus = 1 and TGFBR_stimulus = 1; otherwise 0
   inputs: EGFR_stimulus (activates), FGFR3_stimulus (activates), TGFBR_stimulus (activates), ERK (activates), GRB2 (inhibits), PLCG (inhibits)
- PLCG: level 1 if EGFR_stimulus = 0 and FGFR3_stimulus = 0 and ERK = 1 and GRB2 = 0 and PLCG = 0 or EGFR_stimulus = 0 and FGFR3_stimulus = 1 and GRB2 = 0 and PLCG = 0 or EGFR_stimulus = 1 and GRB2 = 0 and PLCG = 0; otherwise 0
   inputs: EGFR_stimulus (activates), FGFR3_stimulus (activates), ERK (activates), GRB2 (inhibits), PLCG (inhibits)
- GADD45: level 1 if TGFBR_stimulus = 0 and DNA_damage = 0 and p38 = 1 and MDM2 = 0 or TGFBR_stimulus = 0 and DNA_damage = 1 and p38 = 0 and MDM2 = 0 or TGFBR_stimulus = 0 and DNA_damage = 1 and p38 = 1 or TGFBR_stimulus = 1; otherwise 0
   inputs: TGFBR_stimulus (activates), DNA_damage (activates), p38 (activates), MDM2 (inhibits)
- PI3K: level 1 if GRB2 = 0 and PI3K = 1 or GRB2 = 1; otherwise 0
   inputs: GRB2 (activates), PI3K (activates)
- RAS: level 1 if ERK = 0 and GRB2 = 0 and PLCG = 1 or ERK = 0 and GRB2 = 1 or ERK = 1 and PLCG = 1; otherwise 0
   inputs: ERK (inhibits), GRB2 (activates), PLCG (activates)
- MDM2: level 1 if DNA_damage = 0 and ERK = 0 and p38 = 0 and PI3K = 1 or DNA_damage = 1 and ERK = 0 and p38 = 0 and PI3K = 0 and MDM2 = 0 or DNA_damage = 1 and ERK = 0 and p38 = 0 and PI3K = 1 or DNA_damage = 1 and ERK = 1 and p38 = 0 and MDM2 = 0; otherwise 0
   inputs: DNA_damage (activates), ERK (inhibits), p38 (inhibits), PI3K (activates), MDM2 (inhibits)